Organism: Escherichia coli K-12 MG1655
Source: EcoCyc 27.1

Reactions in order:
1. (2E,6E)-farnesyl diphosphate + 8 isopentenyl diphosphate => di-trans,octa-cis-undecaprenyl diphosphate + 8 diphosphate (EC 2.5.1.31)
   enzyme: ditrans,polycis-undecaprenyl-diphosphate synthase [(2E,6E)-farnesyl-diphosphate specific], encoded by ispU (b0174); cofactors: Mg2+; Km (2E,6E)-farnesyl diphosphate 0.7 µM, isopentenyl diphosphate 9.7 µM, (2E,6E)-farnesyl diphosphate 0.37 µM, isopentenyl diphosphate 29 µM, isopentenyl diphosphate 4.1 µM, (2E,6E)-farnesyl diphosphate 0.4 µM; kcat (2E,6E)-farnesyl diphosphate 1.98 /s, (2E,6E)-farnesyl diphosphate 2.5 /s; evidence: experimental, PMID 10978182, 9882662, 10217761, 3519603, 12487597, 15447632, 15788389, 21704016, 29986944. Note: The enzyme's ability to utilize alternative substrates has been investigated [PMID 25020247].
2. di-trans,octa-cis-undecaprenyl diphosphate + H2O => H+ + di-trans,octa-cis-undecaprenyl phosphate + phosphate (EC 3.6.1.27; location: periplasm, cytosol)
   enzyme: undecaprenyl phosphatase, encoded by lpxT (b2174); evidence: experimental, PMID 18047581
   enzyme: undecaprenyl pyrophosphate phosphatase, encoded by pgpB (b1278); Km di-trans,octa-cis-undecaprenyl diphosphate 530 µM; kcat di-trans,octa-cis-undecaprenyl diphosphate 9 /s; evidence: experimental, PMID 15778224, 18411271
   enzyme: undecaprenyl pyrophosphate phosphatase, encoded by bacA (b3057); Km di-trans,octa-cis-undecaprenyl diphosphate 680 µM; kcat di-trans,octa-cis-undecaprenyl diphosphate 27 /s; evidence: experimental, PMID 15138271, 26560897
   enzyme: undecaprenyl pyrophosphate phosphatase, encoded by ybjG (b0841); evidence: experimental, PMID 15778224

Genes (5): ispU, lpxT, pgpB, bacA, ybjG

This is the pathway di-trans,poly-cis-undecaprenyl phosphate biosynthesis

Identifier: PWY-5785
Pathway class: Lipid Anchor Biosynthesis; Polyprenyl Biosynthesis
Part of: polyisoprenoid biosynthesis (E. coli)
Linked pathways: di-trans,octa-cis-undecaprenyl phosphate -> enterobacterial common antigen biosynthesis -> peptidoglycan biosynthesis I (meso-diaminopimelate containing); (2E,6E)-farnesyl diphosphate -> trans, trans-farnesyl diphosphate biosynthesis
Evidence: experimental

Summary:
General Background

Isoprenoids are a large class of compounds that includes sterols, dolichols, triterpenes, ubiquinone, and the prenyl groups attached to some macromolecules. They function in a variety of processes found in eukaryotes and prokaryotes including electron transport, hormone signaling, transcriptional and post-translational regulatory processes, meiosis, apoptosis, protein degradation and the biosynthesis of glycoproteins. They are also structural components of the membranes of cells and organelles. 

There are two major biosynthetic routes for the essential isoprenoid precursors isopentenyl diphosphate and dimethylallyl diphosphate, the mevalonate pathway and the methylerythritol phosphate pathway I (non-mevalonate pathway). The mevalonate pathway is found in most eukaryotes, archaea and a few eubacteria. The non-mevalonate pathway is found in eubacteria, the chloroplasts of plants, cyanobacteria, algae and apicomplexan parasites. Escherichia coli and other Gram-negative bacteria utilize the methylerythritol phosphate pathway I to synthesize isopentenyl diphosphate and dimethylallyl diphosphate which are the precursors of 2E,6E)-farnesyl diphosphate. The latter compound is a precursor of di-trans,poly-cis-undecaprenyl phosphate, which leads to the biosynthesis of cell wall polymers (see below).

Review: [PMID 17442674]

About This Pathway

In Escherichia coli K-12 (2E,6E)-farnesyl diphosphate is formed by the joining of geranyl diphosphate and isopentenyl diphosphate in a reaction catalyzed by geranyl diphosphate/farnesyl diphosphate synthase encoded by gene ispA, as shown in the pathway link. In the pathway shown here, multiple units of isopentenyl diphosphate are polymerized to form di-trans,octa-cis-undecaprenyl diphosphate in a series of sequential condensation reactions catalyzed by undecaprenyl diphosphate synthase encoded by gene ispU. 

Subsequent polymerizations are carried out by other enzymes, depending on the configuration of the isoprenoid compound being formed. Additions to (2E,6E)-farnesyl diphosphate in the cis configuration are catalyzed by ditrans,polycis-undecaprenyl-diphosphate synthase [(2E,6E)-farnesyl-diphosphate specific] as described in this pathway. Additions in the trans configuration are catalyzed by all-trans-octaprenyl-diphosphate synthase encoded by gene ispB leading to the synthesis of ubiquinol-8 and menaquinol-8 (see pathway octaprenyl diphosphate biosynthesis).

In Escherichia coli K-12, di-trans,octa-cis-undecaprenyl diphosphate is dephosphorylated to form di-trans,octa-cis-undecaprenyl phosphate (as reviewed in the EcoSal citation below). Multiple genes may encode the dephosphorylating enzymes [PMID 15778224] (see undecaprenyl pyrophosphate phosphatase, undecaprenyl pyrophosphate phosphatase, and phosphatidylglycerophosphatase B). Di-trans,octa-cis-undecaprenyl phosphate is the essential carrier lipid used in the biosynthesis of peptidoglycan and enterobacterial common antigen (as shown in the pathway links) as well as other cell wall polymers. Inhibitors of ditrans,polycis-undecaprenyl-diphosphate synthase [(2E,6E)-farnesyl-diphosphate specific] (IspU) have been investigated as novel antimicrobial agents [PMID 18295483].

Review: Touze, T. and D. Mengin-Lecreulx (2008) "Undecaprenyl Phosphate Synthesis" EcoSal 4.7.1.7
